Organism: Escherichia coli K-12 MG1655
Location: Cell inner membrane; Multi-pass membrane protein
General function: Involved in transporter activity
Specific function: Part of the ABC transporter complex lsrABCD involved in autoinducer 2 (AI-2) import. Probably responsible for the translocation of the substrate across the membrane (Probable)

## Reactions
(2R,4S)-2-methyl-2,3,3,4-tetrahydroxytetrahydrofuran + Phosphoribosyl-ATP + Water + (2R,4S)-2-Methyl-2,3,3,4-tetrahydroxytetrahydrofuran => (2R,4S)-2-methyl-2,3,3,4-tetrahydroxytetrahydrofuran + Adenosine diphosphate + Hydrogen ion + Pyrophosphate + ADP

## Metabolites
(2R,4S)-2-Methyl-2,3,3,4-tetrahydroxytetrahydrofuran; ADP; Hydrogen ion; Phosphoribosyl-ATP; Water

## Gene Ontology
Component: cell part; membrane
Function: transporter activity
Process: establishment of localization; transport

## References
PMID 9097039, PMID 9278503, PMID 15919996, PMID 16738553, PMID 15743955, PMID 15601708

Protein: Autoinducer 2 import system permease protein lsrD (lsrD, b1515, UniProt P0AFS1); also called AI-2 import system permease protein lsrD